Regulator: EYA3 (EYA transcriptional coactivator and phosphatase 3)
Species: Homo sapiens
Database: CollecTRI2
Regulator class: candidate transcription cofactor
Content: signed links from curated resources and from text mining of abstracts (ExTRI2); counts in brackets are statements of an increase or a decrease

Activated targets (10):
- CD274 (CD274 molecule): ExTRI2 (3 up, 0 down); PMID 29757193, 29884726
- EGFR (epidermal growth factor receptor): ExTRI2 (3 up, 0 down); PMID 35957720
- MMP21 (matrix metallopeptidase 21): ExTRI2; PMID 35957720
- MMP3 (matrix metallopeptidase 3): ExTRI2; PMID 35957720
- MMP7 (matrix metallopeptidase 7): ExTRI2; PMID 35957720
- MMP8 (matrix metallopeptidase 8): ExTRI2; PMID 35957720
- MYC (MYC proto-oncogene, bHLH transcription factor): ExTRI2; PMID 37128275, 29535359
- MYOG (myogenin): ExTRI2; PMID 19008232
- TSHB (thyroid stimulating hormone subunit beta): ExTRI2 (3 up, 0 down); PMID 21129973, 24891434
- VEGFD (vascular endothelial growth factor D): ExTRI2 (2 up, 0 down); PMID 35957720

Repressed targets (2):
- H2AX (H2A.X variant histone): ExTRI2; PMID 33649104
- WDR1 (WD repeat domain 1): ExTRI2 (0 up, 2 down); PMID 29440662, 32433546

Targets with no sign in the literature, given a positive sign by the database's default rules (2):
- VEGFA (vascular endothelial growth factor A): ExTRI2; PMID 33649104
- PTPA (protein phosphatase 2 phosphatase activator): ExTRI2; PMID 29535359
